Pathway: CDP-diacylglycerol biosynthesis
Organism: Escherichia coli (strain K12 / MC4100 / BW2952)

Class: Phospholipid metabolism

Sub-pathway: CDP-diacylglycerol from sn-glycerol 3-phosphate
Step 1 of 3: Glycerol-3-phosphate acyltransferase, gene plsB (BWG_3754), UniProt C5A134, EC 2.3.1.15
  sn-glycerol 3-phosphate + an acyl-CoA = a 1-acyl-sn-glycero-3-phosphate + CoA [RHEA:15325]
  Location: Cell inner membrane; Peripheral membrane protein; Cytoplasmic side
  Evidence for the pathway: by sequence model
